ALS2 (Homo sapiens): relations recorded in Comparative Toxicogenomics Database
Pathway Commons computed the links between genes from records about chemicals. Many just mean that two genes share a chemical or a treatment in the cited papers.

ALS2 has its expression controlled by NOG [PMID 27188386].
ALS2 is affected by (+)-catechin [PMID 24763279]; 17beta-estradiol [PMID 22574217]; 5-aza-2'-deoxycytidine [PMID 23300844]; CGP 52608 [PMID 28238834]; Copper [PMID 20971185]; FR900359 [PMID 37730182]; Mercury [PMID 19937285]; Resveratrol [PMID 23557933]; acetaldehyde [PMID 23416264]; aflatoxin B1 [PMID 27153756]; atrazine [PMID 22378314]; benzo[a]pyrene [PMID 27901495]; caffeine [PMID 35688186]; calcitriol [PMID 16002434]; cinnamaldehyde [PMID 19524605]; cisplatin [PMID 23300844, 24865317, 27594783]; cobalt dichloride [PMID 19320972]; copper(II) oxide [PMID 22077320]; copper(II) sulfate [PMID 19549813]; coumestrol [PMID 19167446]; crocidolite asbestos [PMID 18687144]; dorsomorphin [PMID 27188386]; ethyl methanesulfonate [PMID 23649840]; methyl methanesulfonate [PMID 23649840]; paracetamol [PMID 21420995, 33387578].
ALS2 is affected by trichostatin A [PMID 28542535]; valproic acid [PMID 23179753, 25979313, 26272509, 27188386].
ALS2 is in a complex with RORA.